# RET
Organism: Homo sapiens
Source: CancerGeneCensus, translocation partner

Members (7):
1. GOLGA5, HOOK3, KTN1, NCOA4, PRKAR1A, TRIM27, TRIM33